# protein PIGBOS1
KEGG ortholog K28120
Symbol: PIGBOS1

[Genes in model organisms]
  Homo sapiens (human): PIGBOS1
  Mus musculus (house mouse): Pigbos1
  Rattus norvegicus (rat): Pigbos1
